Organism: Homo sapiens
Source: MitoCarta3.0 (Rath et al. 2021, PMID:33174596)

Members (23):
- NIT1 (nitrilase 1): (matrix)
- SOD1 (superoxide dismutase 1): (intermembrane space)
- ALDH9A1 (aldehyde dehydrogenase 9 family member A1): (matrix)
- TXNRD2 (thioredoxin reductase 2): (matrix)
- PRDX4 (peroxiredoxin 4): (intermembrane space)
- OXR1 (oxidation resistance 1): (outer membrane)
- ALDH3A2 (aldehyde dehydrogenase 3 family member A2): (membrane)
- GPX4: (inner membrane)
- PRDX3 (peroxiredoxin 3): (matrix)
- GPX1: (matrix)
- ALDH7A1 (aldehyde dehydrogenase 7 family member A1): (matrix)
- PRXL2A (peroxiredoxin like 2A): (membrane)
- MSRB2 (methionine sulfoxide reductase B2): (matrix)
- PRDX5 (peroxiredoxin 5): (matrix)
- MGST1: (membrane)
- TXN2 (thioredoxin 2): (matrix)
- HAGH (hydroxyacylglutathione hydrolase): (matrix)
- AIFM2 (AIF family member 2, ferroptosis suppressor): (membrane)
- GLRX2 (glutaredoxin 2): (matrix)
- SOD2 (superoxide dismutase 2): (matrix)
- GSR (glutathione-disulfide reductase): (matrix)
- MSRA (methionine sulfoxide reductase A): (matrix)
- CAT (catalase): (intermembrane space)

Members (4):
- MSRB3 (methionine sulfoxide reductase B3)
- PRDX2 (peroxiredoxin 2)
- PRDX6 (peroxiredoxin 6)
- TXNRD1 (thioredoxin reductase 1)

Mitochondrial pathway: ROS and glutathione metabolism
Parent terms: is a Detoxification
